# PCNA-MLH1-PMS1 complex

Organism: Homo sapiens
Source: CORUM
Purification: surface plasmon resonance
Reference: PMID 16303135

The authors show that PCNA interacts with MSH2-MSH6 with a higher affinity than with MLH1-PMS1. PCNA acts as a scaffold for consecutive protein-protein interactions.

Subunits (3):
- MLH1 (mutL homolog 1): DNA mismatch repair protein Mlh1
- PCNA (proliferating cell nuclear antigen): Proliferating cell nuclear antigen
- PMS1 (PMS1 homolog 1, mismatch repair system component): PMS1 protein homolog 1

Functions: nucleus; DNA replication; DNA repair
